Replication Stress Response on a Narrow Path Between Genomic Instability and Inflammation
The Replication Stress Response on a Narrow Path Between Genomic Instability and Inflammation. Hervé Técher, et al. Front Cell Dev Biol. 2021;9:702584. PMC8270677, F4

Mechanisms of RS-induced accumulation of cytosolic (self-) DNA. Self DNA accumulates in the cytosol when mammalian cells are exposed to RS-inducing agents (e.g., HU, APH, CPT) or when cells are deficient for factors promoting replication fork stability (e.g., SAMHD1). The release of genomic DNA occurs in two different ways. (i) DNA fragments (ssDNA and dsDNA) are released from stalled forks by nucleolytic cleavage (MRE11 and MUS81). The mechanism by which these fragments exit the nucleus is currently unknown, but it is repressed by RPA and RAD51. TREX1 is the major cytosolic exonuclease that degrades DNA to prevent the activation of the cGAS-STING pathway. (ii) Incomplete replication, known as under-replication, induces chromosome segregation defects and leads to the formation of micronuclei and to other mitotic defects. Upon rupture of their membrane, cGAS localizes to micronuclei and activates STING. Whether TREX1 or other nucleases can access DNA inside micronuclei is not known. See text for additional details. This figure was created in part with BioRender.com.

Text mining of the figure suggests these Homo sapiens genes: TREX1, RAD51, MUS81, MRE11
